Curated chemical-gene interactions, Comparative Toxicogenomics Database
Organism: Sus scrofa

The compound results in increased expression of mRNA:
- NEIL1, NEIL3, OGG1 (PMID 30923867)

Interactions in context:
- the compound inhibits the reaction [ochratoxin A results in increased expression of H2AX protein] (PMID 30923867)
- the compound inhibits the reaction [ochratoxin A results in decreased expression of NEIL1 mRNA] (PMID 30923867)
- the compound inhibits the reaction [ochratoxin A results in decreased expression of NEIL3 mRNA] (PMID 30923867)
- the compound inhibits the reaction [ochratoxin A results in decreased expression of OGG1 mRNA] (PMID 30923867)

Effects on cell and tissue processes:
- the compound inhibits the reaction [ochratoxin A results in increased apoptotic process], in Kidney, Epithelial Cells, Cell Line (PMID 30923867)
- the compound inhibits the reaction [ochratoxin A results in increased apoptotic process], in Pulmonary Alveoli, Macrophages, Cell Line, Transformed (PMID 30923867)
- the compound inhibits the reaction [ochratoxin A results in decreased cell growth], in Kidney, Epithelial Cells, Cell Line (PMID 30923867)
- the compound inhibits the reaction [ochratoxin A results in decreased cell growth], in Pulmonary Alveoli, Macrophages, Cell Line, Transformed (PMID 30923867)
- the compound inhibits the reaction [PRL protein results in increased transepithelial transport], in Endometrium, Epithelial Cells, Cells, Cultured (PMID 18492821)
- the compound inhibits the reaction [[PRL protein results in increased transepithelial transport] which results in increased transport of Anions], in Endometrium, Epithelial Cells, Cells, Cultured (PMID 18492821)
- the compound results in decreased transepithelial transport, in Endometrium, Epithelial Cells, Cells, Cultured (PMID 18492821)
- [the compound results in decreased transepithelial transport] which results in decreased transport of Anions, in Endometrium, Epithelial Cells, Cells, Cultured (PMID 18492821)

Compound: alpha-cyano-(3,4-dihydroxy)-N-benzylcinnamide (MeSH C095512)
